Pathway: chorismate biosynthesis
Organism: Malassezia globosa (strain ATCC MYA-4612 / CBS 7966) (Dandruff-associated fungus)

Class: Metabolic intermediate biosynthesis

Sub-pathway: chorismate from D-erythrose 4-phosphate and phosphoenolpyruvate
Step 2 of 7: Pentafunctional AROM polypeptide, gene MGL_3989, UniProt A8QCB2, EC 4.2.3.4, 2.5.1.19, 2.7.1.71, 4.2.1.10, 1.1.1.25
  7-phospho-2-dehydro-3-deoxy-D-arabino-heptonate = 3-dehydroquinate + phosphate [RHEA:21968]
  3-dehydroquinate = 3-dehydroshikimate + H2O [RHEA:21096]
  shikimate + NADP(+) = 3-dehydroshikimate + NADPH + H(+) [RHEA:17737]
  shikimate + ATP = 3-phosphoshikimate + ADP + H(+) [RHEA:13121]
  3-phosphoshikimate + phosphoenolpyruvate = 5-O-(1-carboxyvinyl)-3-phosphoshikimate + phosphate [RHEA:21256]
  Cofactors: Zn(2+)
  Location: Cytoplasm
  Evidence for the pathway: by sequence model
Step 3 of 7: Pentafunctional AROM polypeptide, gene MGL_3989, UniProt A8QCB2, EC 4.2.3.4, 2.5.1.19, 2.7.1.71, 4.2.1.10, 1.1.1.25
  7-phospho-2-dehydro-3-deoxy-D-arabino-heptonate = 3-dehydroquinate + phosphate [RHEA:21968]
  3-dehydroquinate = 3-dehydroshikimate + H2O [RHEA:21096]
  shikimate + NADP(+) = 3-dehydroshikimate + NADPH + H(+) [RHEA:17737]
  shikimate + ATP = 3-phosphoshikimate + ADP + H(+) [RHEA:13121]
  3-phosphoshikimate + phosphoenolpyruvate = 5-O-(1-carboxyvinyl)-3-phosphoshikimate + phosphate [RHEA:21256]
  Cofactors: Zn(2+)
  Location: Cytoplasm
  Function: The AROM polypeptide catalyzes 5 consecutive enzymatic reactions in prechorismate polyaromatic amino acid biosynthesis.
  Evidence for the pathway: by sequence model
Step 4 of 7: Pentafunctional AROM polypeptide, gene MGL_3989, UniProt A8QCB2, EC 4.2.3.4, 2.5.1.19, 2.7.1.71, 4.2.1.10, 1.1.1.25
  7-phospho-2-dehydro-3-deoxy-D-arabino-heptonate = 3-dehydroquinate + phosphate [RHEA:21968]
  3-dehydroquinate = 3-dehydroshikimate + H2O [RHEA:21096]
  shikimate + NADP(+) = 3-dehydroshikimate + NADPH + H(+) [RHEA:17737]
  shikimate + ATP = 3-phosphoshikimate + ADP + H(+) [RHEA:13121]
  3-phosphoshikimate + phosphoenolpyruvate = 5-O-(1-carboxyvinyl)-3-phosphoshikimate + phosphate [RHEA:21256]
  Cofactors: Zn(2+)
  Location: Cytoplasm
  Evidence for the pathway: by sequence model
Step 5 of 7: Pentafunctional AROM polypeptide, gene MGL_3989, UniProt A8QCB2, EC 4.2.3.4, 2.5.1.19, 2.7.1.71, 4.2.1.10, 1.1.1.25
  7-phospho-2-dehydro-3-deoxy-D-arabino-heptonate = 3-dehydroquinate + phosphate [RHEA:21968]
  3-dehydroquinate = 3-dehydroshikimate + H2O [RHEA:21096]
  shikimate + NADP(+) = 3-dehydroshikimate + NADPH + H(+) [RHEA:17737]
  shikimate + ATP = 3-phosphoshikimate + ADP + H(+) [RHEA:13121]
  3-phosphoshikimate + phosphoenolpyruvate = 5-O-(1-carboxyvinyl)-3-phosphoshikimate + phosphate [RHEA:21256]
  Cofactors: Zn(2+)
  Location: Cytoplasm
  Evidence for the pathway: by sequence model
Step 6 of 7: Pentafunctional AROM polypeptide, gene MGL_3989, UniProt A8QCB2, EC 4.2.3.4, 2.5.1.19, 2.7.1.71, 4.2.1.10, 1.1.1.25
  7-phospho-2-dehydro-3-deoxy-D-arabino-heptonate = 3-dehydroquinate + phosphate [RHEA:21968]
  3-dehydroquinate = 3-dehydroshikimate + H2O [RHEA:21096]
  shikimate + NADP(+) = 3-dehydroshikimate + NADPH + H(+) [RHEA:17737]
  shikimate + ATP = 3-phosphoshikimate + ADP + H(+) [RHEA:13121]
  3-phosphoshikimate + phosphoenolpyruvate = 5-O-(1-carboxyvinyl)-3-phosphoshikimate + phosphate [RHEA:21256]
  Cofactors: Zn(2+)
  Location: Cytoplasm
  Evidence for the pathway: by sequence model
